# DNA-dependent protein kinase catalytic subunit
KEGG ortholog K06642
Symbol: PRKDC
EC: 2.7.11.1

Pathways
* Non-homologous end-joining (map03450)
* Cell cycle (map04110)

Diseases
* T-B-Severe combined immunodeficiency (H00092)

Functional classification
* KEGG Orthology (KO) > Brite Hierarchies > Protein families: metabolism > Protein kinases
* KEGG Orthology (KO) > Brite Hierarchies > Protein families: genetic information processing > DNA replication proteins
* KEGG Orthology (KO) > Brite Hierarchies > Protein families: genetic information processing > DNA repair and recombination proteins
* Enzymes > 2. Transferases > 2.7  Transferring phosphorus-containing groups > 2.7.11  Protein-serine/threonine kinases > 2.7.11.1  non-specific serine/threonine protein kinase
* Protein kinases > Serine/threonine kinases: Other > PIKK family [OT]
* DNA replication proteins > Eukaryotic type > DNA Replication Termination Factors > Other termination factors
* DNA repair and recombination proteins > Eukaryotic type > DSBR (double strand breaks repair) > NHEJ (non-homologous end-joining) > DNA-PK complex

Genes in model organisms
* Homo sapiens (human): PRKDC
* Mus musculus (house mouse): Prkdc
* Rattus norvegicus (rat): Prkdc
* Danio rerio (zebrafish): prkdc

Cross-references
* GO: 0004677

References
* Soubeyrand S et al. Threonines 2638/2647 in DNA-PK are essential for cellular resistance to ionizing radiation. Cancer Res 63:1198-201 (2003)
